Organism: Novosphingobium aromaticivorans (strain ATCC 700278 / DSM 12444 / CCUG 56034 / CIP 105152 / NBRC 16084 / F199)

Member: Cyclic pyranopterin monophosphate synthase, gene moaC (Saro_2027), UniProt Q2G6Q7, EC 4.6.1.17
  (8S)-3',8-cyclo-7,8-dihydroguanosine 5'-triphosphate = cyclic pyranopterin phosphate + diphosphate [RHEA:49580]
  Function: Catalyzes the conversion of (8S)-3',8-cyclo-7,8-dihydroguanosine 5'-triphosphate to cyclic pyranopterin monophosphate (cPMP).
  Evidence for the pathway: by sequence model

Pathway: molybdopterin biosynthesis (cofactor biosynthesis) in Novosphingobium aromaticivorans (strain ATCC 700278 / DSM 12444 / CCUG 56034 / CIP 105152 / NBRC 16084 / F199).
